MNXR160148: Transport of 11-Octadecenoyl Carnitine into the Mitochondrial Matrix

Reaction: (R)-carnitine + (11Z)-octadecenoyl-CoA = CAR(18:1(11E)) + CoA
Mass and charge balanced.
Compounds:
- (R)-carnitine (MNXM1105737; chebi:16347), C7H15NO3, charge 0, SMILES C[N+](C)(C)C[C@H](O)CC(=O)[O-]
- (11Z)-octadecenoyl-CoA (MNXM728520; chebi:75121), C39H64N7O17P3S, charge -4, SMILES CCCCCC/C=C\CCCCCCCCCC(=O)SCCNC(=O)CCNC(=O)[C@H](O)C(C)(C)COP(=O)([O-])OP(=O)([O-])OC[C@H]1O[C@@H](N2C=NC3=C2N=CN=C3N)[C@H](O)[C@@H]1OP(=O)([O-])[O-]
- CAR(18:1(11E)) (MNXM1371268; chebi:165598), C25H47NO4, charge 0, SMILES CCCCCC/C=C/CCCCCCCCCC(=O)O[C@@H](CCC(=O)[O-])[N+](C)(C)C
- CoA (MNXM727276; chebi:57287), C21H32N7O16P3S, charge -4, SMILES CC(C)(COP(=O)([O-])OP(=O)([O-])OC[C@H]1O[C@@H](N2C=NC3=C2N=CN=C3N)[C@H](O)[C@@H]1OP(=O)([O-])[O-])[C@@H](O)C(=O)NCCC(=O)NCCS

The same reaction in each source database:
- BiGG OCD11COACPT1_1 (Transport of 11-Octadecenoyl Carnitine into the Mitochondrial Matrix): Coenzyme A + 11-octadecenoyl carnitine = L-Carnitine + 11-Octadecenoyl Coenzyme A
- BiGG OCD11CRNCPT2_1 (Transport of 11-Octadecenoyl Carnitine into the Mitochondrial Matrix): L-Carnitine + 11-Octadecenoyl Coenzyme A = Coenzyme A + 11-octadecenoyl carnitine
